Folic Acid (part 7 of 43)
Mus musculus, Comparative Toxicogenomics Database, MeSH D005492

- [1,2-Dimethylhydrazine co-treated with Folic Acid] results in decreased expression of CASP4 mRNA (PMID 22206623)
- [Methionine deficiency co-treated with Choline deficiency co-treated with Folic Acid deficiency] results in increased expression of CASP4 mRNA (PMID 20938992)
- [1,2-Dimethylhydrazine co-treated with Folic Acid] results in decreased expression of CASP6 mRNA (PMID 22206623)
- [Methionine deficiency co-treated with Choline deficiency co-treated with Folic Acid deficiency] results in decreased expression of CASP7 mRNA (PMID 20938992)
- [Methionine deficiency co-treated with Choline deficiency co-treated with Folic Acid deficiency] results in decreased methylation of CASP7 gene (PMID 20938992)
- [1,2-Dimethylhydrazine co-treated with Folic Acid] results in decreased expression of CASP8 mRNA (PMID 22206623)
- [Methionine deficiency co-treated with Choline deficiency co-treated with Folic Acid deficiency] results in decreased methylation of CASP8 gene (PMID 20938992)
- [1,2-Dimethylhydrazine co-treated with Folic Acid] results in decreased expression of CASZ1 mRNA (PMID 22206623)
- [Methionine deficiency co-treated with Choline deficiency co-treated with Folic Acid deficiency] results in increased expression of CASZ1 mRNA (PMID 20938992)
- [Methionine deficiency co-treated with Choline deficiency co-treated with Folic Acid deficiency] results in increased methylation of CASZ1 gene (PMID 20938992)
- [1,2-Dimethylhydrazine co-treated with Folic Acid] results in decreased expression of CAT mRNA (PMID 22206623)
- [Betaine co-treated with Choline co-treated with Folic Acid co-treated with Methionine co-treated with Vitamin B 12 co-treated with Zinc Sulfate co-treated with Ethanol] results in increased activity of CAT protein (PMID 20118189)
- [Choline deficiency co-treated with Folic Acid deficiency] results in decreased expression of CAT protein (PMID 23439872)
- [Folic Acid co-treated with Sodium Bicarbonate] results in decreased activity of CAT protein (PMID 25559736)
- [1,2-Dimethylhydrazine co-treated with Folic Acid] results in decreased expression of CAV1 mRNA (PMID 22206623)
- [1,2-Dimethylhydrazine co-treated with Folic Acid] results in increased expression of CAVIN1 mRNA (PMID 22206623)
- [Methionine deficiency co-treated with Choline deficiency co-treated with Folic Acid deficiency] results in increased expression of CAVIN1 mRNA (PMID 20938992)
- [Methionine deficiency co-treated with Choline deficiency co-treated with Folic Acid deficiency] results in increased expression of CAVIN3 mRNA (PMID 20938992)
- [1,2-Dimethylhydrazine co-treated with Folic Acid] results in increased expression of CBARP mRNA (PMID 22206623)
- [Methionine deficiency co-treated with Choline deficiency co-treated with Folic Acid deficiency] results in decreased methylation of CBARP gene (PMID 20938992)
- Folic Acid inhibits the reaction [1,2-Dimethylhydrazine results in decreased expression of CBFA2T2 mRNA] (PMID 22206623)
- [Methionine deficiency co-treated with Choline deficiency co-treated with Folic Acid deficiency] results in decreased expression of CBFA2T2 mRNA (PMID 20938992)
- [1,2-Dimethylhydrazine co-treated with Folic Acid] results in decreased expression of CBLL1 mRNA (PMID 22206623)
- [Methionine deficiency co-treated with Choline deficiency co-treated with Folic Acid deficiency] results in increased methylation of CBLN2 gene (PMID 20938992)
- [1,2-Dimethylhydrazine co-treated with Folic Acid] results in decreased expression of CBR2 mRNA (PMID 22206623)
- [Methionine deficiency co-treated with Choline deficiency co-treated with Folic Acid deficiency] results in increased expression of CBR2 mRNA (PMID 20938992)
- [1,2-Dimethylhydrazine co-treated with Folic Acid] results in decreased expression of CBR3 mRNA (PMID 22206623)
- [Methionine deficiency co-treated with Choline deficiency co-treated with Folic Acid deficiency] results in increased expression of CBR3 mRNA (PMID 20938992)
- [1,2-Dimethylhydrazine co-treated with Folic Acid] results in decreased expression of CBR4 mRNA (PMID 22206623)
- [Choline deficiency co-treated with Folic Acid deficiency] affects the expression of CBS mRNA (PMID 23439872)
- [Choline deficiency co-treated with Folic Acid deficiency co-treated with Methionine deficiency] results in decreased expression of CBS mRNA (PMID 29127188)
- [Methionine deficiency co-treated with Choline deficiency co-treated with Folic Acid deficiency] results in increased methylation of CBX1 gene (PMID 20938992)
- [1,2-Dimethylhydrazine co-treated with Folic Acid] results in decreased expression of CBX3 mRNA (PMID 22206623)
- [1,2-Dimethylhydrazine co-treated with Folic Acid] results in decreased expression of CBX4 mRNA (PMID 22206623)
- [Methionine deficiency co-treated with Choline deficiency co-treated with Folic Acid deficiency] results in increased expression of CBX6 mRNA (PMID 20938992)
- [1,2-Dimethylhydrazine co-treated with Folic Acid] results in increased expression of CBY2 mRNA (PMID 22206623)
- [Methionine deficiency co-treated with Choline deficiency co-treated with Folic Acid deficiency] results in decreased methylation of and results in increased expression of CC2D1B (PMID 20938992)
- [Methionine deficiency co-treated with Choline deficiency co-treated with Folic Acid deficiency] results in decreased methylation of CC2D1B gene (PMID 20938992)
- [Methionine deficiency co-treated with Choline deficiency co-treated with Folic Acid deficiency] results in increased expression of CCDC103 mRNA (PMID 20938992)
- [Methionine deficiency co-treated with Choline deficiency co-treated with Folic Acid deficiency] results in increased methylation of CCDC106 gene (PMID 20938992)
- [1,2-Dimethylhydrazine co-treated with Folic Acid] results in increased expression of CCDC107 mRNA (PMID 22206623)
- [Methionine deficiency co-treated with Choline deficiency co-treated with Folic Acid deficiency] results in increased methylation of CCDC107 gene (PMID 20938992)
- Folic Acid inhibits the reaction [1,2-Dimethylhydrazine results in increased expression of CCDC115 mRNA] (PMID 22206623)
- [Methionine deficiency co-treated with Choline deficiency co-treated with Folic Acid deficiency] results in increased expression of CCDC116 mRNA (PMID 20938992)
- [Methionine deficiency co-treated with Choline deficiency co-treated with Folic Acid deficiency] results in decreased expression of CCDC117 mRNA (PMID 20938992)
- [1,2-Dimethylhydrazine co-treated with Folic Acid] results in decreased expression of CCDC12 mRNA (PMID 22206623)
- [Methionine deficiency co-treated with Choline deficiency co-treated with Folic Acid deficiency] results in increased expression of CCDC120 mRNA (PMID 20938992)
- [1,2-Dimethylhydrazine co-treated with Folic Acid] results in decreased expression of CCDC124 mRNA (PMID 22206623)
- [Methionine deficiency co-treated with Choline deficiency co-treated with Folic Acid deficiency] results in decreased methylation of CCDC124 gene (PMID 20938992)
- [1,2-Dimethylhydrazine co-treated with Folic Acid] results in decreased expression of CCDC127 mRNA (PMID 22206623)
- [1,2-Dimethylhydrazine co-treated with Folic Acid] results in decreased expression of CCDC159 mRNA (PMID 22206623)
- [1,2-Dimethylhydrazine co-treated with Folic Acid] results in decreased expression of CCDC167 mRNA (PMID 22206623)
- [1,2-Dimethylhydrazine co-treated with Folic Acid] results in increased expression of CCDC174 mRNA (PMID 22206623)
- [1,2-Dimethylhydrazine co-treated with Folic Acid] results in decreased expression of CCDC181 mRNA (PMID 22206623)
- [1,2-Dimethylhydrazine co-treated with Folic Acid] results in decreased expression of CCDC191 mRNA (PMID 22206623)
- [1,2-Dimethylhydrazine co-treated with Folic Acid] results in decreased expression of CCDC22 mRNA (PMID 22206623)
- [Methionine deficiency co-treated with Choline deficiency co-treated with Folic Acid deficiency] results in increased expression of CCDC3 mRNA (PMID 20938992)
- [1,2-Dimethylhydrazine co-treated with Folic Acid] results in decreased expression of CCDC32 mRNA (PMID 22206623)
- [Methionine deficiency co-treated with Choline deficiency co-treated with Folic Acid deficiency] results in decreased methylation of CCDC44 gene (PMID 20938992)
- [1,2-Dimethylhydrazine co-treated with Folic Acid] results in decreased expression of CCDC51 mRNA (PMID 22206623)
- [1,2-Dimethylhydrazine co-treated with Folic Acid] results in decreased expression of CCDC6 mRNA (PMID 22206623)
- [1,2-Dimethylhydrazine co-treated with Folic Acid] results in decreased expression of CCDC61 mRNA (PMID 22206623)
- [1,2-Dimethylhydrazine co-treated with Folic Acid] results in decreased expression of CCDC68 mRNA (PMID 22206623)
- [Methionine deficiency co-treated with Choline deficiency co-treated with Folic Acid deficiency] results in increased expression of CCDC68 mRNA (PMID 20938992)
- [1,2-Dimethylhydrazine co-treated with Folic Acid] results in decreased expression of CCDC71 mRNA (PMID 22206623)
- [1,2-Dimethylhydrazine co-treated with Folic Acid] results in decreased expression of CCDC71L mRNA (PMID 22206623)
- [1,2-Dimethylhydrazine co-treated with Folic Acid] results in decreased expression of CCDC80 mRNA (PMID 22206623)
- [Methionine deficiency co-treated with Choline deficiency co-treated with Folic Acid deficiency] results in increased expression of CCDC80 mRNA (PMID 20938992)
- [Methionine deficiency co-treated with Choline deficiency co-treated with Folic Acid deficiency] results in decreased methylation of CCDC85A gene (PMID 20938992)
- Folic Acid inhibits the reaction [1,2-Dimethylhydrazine results in increased expression of CCDC86 mRNA] (PMID 22206623)
- [Doxorubicin co-treated with Folic Acid] results in increased expression of CCDC88A mRNA (PMID 28608983)
- Folic Acid inhibits the reaction [1,2-Dimethylhydrazine results in increased expression of CCDC88B mRNA] (PMID 22206623)
- [Methionine deficiency co-treated with Choline deficiency co-treated with Folic Acid deficiency] results in increased methylation of CCDC88B gene (PMID 20938992)
- [Methionine deficiency co-treated with Choline deficiency co-treated with Folic Acid deficiency] results in decreased methylation of CCDC88C gene (PMID 20938992)
- [Methionine deficiency co-treated with Choline deficiency co-treated with Folic Acid deficiency] results in increased methylation of CCDC9 gene (PMID 20938992)
- [Methionine deficiency co-treated with Choline deficiency co-treated with Folic Acid deficiency] results in decreased methylation of CCDC90B gene (PMID 20938992)
- [Methionine deficiency co-treated with Choline deficiency co-treated with Folic Acid deficiency] results in decreased expression of CCDC91 mRNA (PMID 20938992)
- [Methionine deficiency co-treated with Choline deficiency co-treated with Folic Acid deficiency] results in increased expression of CCDC92 mRNA (PMID 20938992)
- [Methionine deficiency co-treated with Choline deficiency co-treated with Folic Acid deficiency] results in increased methylation of CCDC96 gene (PMID 20938992)
- [1,2-Dimethylhydrazine co-treated with Folic Acid] results in decreased expression of CCDC97 mRNA (PMID 22206623)
- [1,2-Dimethylhydrazine co-treated with Folic Acid] results in decreased expression of CCHCR1 mRNA (PMID 22206623)
- [1,2-Dimethylhydrazine co-treated with Folic Acid] results in decreased expression of CCK mRNA (PMID 22206623)
- Metformin inhibits the reaction [Folic Acid results in increased expression of CCL2 mRNA] (PMID 29380373)
- [Methionine deficiency co-treated with Choline deficiency co-treated with Folic Acid deficiency] results in increased expression of CCL2 mRNA (PMID 20938992)
- [1,2-Dimethylhydrazine co-treated with Folic Acid] results in increased expression of CCL21A mRNA (PMID 22206623)
- [Methionine deficiency co-treated with Choline deficiency co-treated with Folic Acid deficiency] results in increased expression of CCL3 mRNA (PMID 20938992)
- [Methionine deficiency co-treated with Choline deficiency co-treated with Folic Acid deficiency] results in increased expression of CCL4 mRNA (PMID 20938992)
- [1,2-Dimethylhydrazine co-treated with Folic Acid] results in decreased expression of CCL6 mRNA (PMID 22206623)
- [Methionine deficiency co-treated with Choline deficiency co-treated with Folic Acid deficiency] results in increased expression of CCL6 mRNA (PMID 20938992)
- [Methionine deficiency co-treated with Choline deficiency co-treated with Folic Acid deficiency] results in increased expression of CCL7 mRNA (PMID 20938992)
- Folic Acid inhibits the reaction [1,2-Dimethylhydrazine results in increased expression of CCL8 mRNA] (PMID 22206623)
- [1,2-Dimethylhydrazine co-treated with Folic Acid] results in decreased expression of CCL9 mRNA (PMID 22206623)
- [1,2-Dimethylhydrazine co-treated with Folic Acid] results in increased expression of CCM2 mRNA (PMID 22206623)
- [Methionine deficiency co-treated with Choline deficiency co-treated with Folic Acid deficiency] results in decreased methylation of CCN1 gene (PMID 20938992)
- [Methionine deficiency co-treated with Choline deficiency co-treated with Folic Acid deficiency] results in decreased methylation of and results in increased expression of CCN2 (PMID 20938992)
- [Methionine deficiency co-treated with Choline deficiency co-treated with Folic Acid deficiency] results in decreased methylation of CCN2 gene (PMID 20938992)
- [Methionine deficiency co-treated with Choline deficiency co-treated with Folic Acid deficiency] results in increased expression of CCN2 mRNA (PMID 20938992)
- [Methionine deficiency co-treated with Choline deficiency co-treated with Folic Acid deficiency] results in increased expression of CCN5 mRNA (PMID 20938992)
- [1,2-Dimethylhydrazine co-treated with Folic Acid] results in decreased expression of CCNA2 mRNA (PMID 22206623)
- [Methionine deficiency co-treated with Choline deficiency co-treated with Folic Acid deficiency] results in increased expression of CCNA2 mRNA (PMID 20938992)
- [Methionine deficiency co-treated with Choline deficiency co-treated with Folic Acid deficiency] results in increased expression of CCNB1 mRNA (PMID 20938992)
- [1,2-Dimethylhydrazine co-treated with Folic Acid] results in decreased expression of CCNB2 mRNA (PMID 22206623)
- [Methionine deficiency co-treated with Choline deficiency co-treated with Folic Acid deficiency] results in decreased methylation of CCNB2 gene (PMID 20938992)
- [Methionine deficiency co-treated with Choline deficiency co-treated with Folic Acid deficiency] results in increased expression of CCND1 mRNA (PMID 20938992)
- trichostatin A affects the reaction [Folic Acid affects the expression of CCND1 mRNA] (PMID 39617304)
- Folic Acid inhibits the reaction [1,2-Dimethylhydrazine results in increased expression of CCND2 mRNA] (PMID 22206623)
- Folic Acid inhibits the reaction [1,2-Dimethylhydrazine results in increased expression of CCND3 mRNA] (PMID 22206623)
- [1,2-Dimethylhydrazine co-treated with Folic Acid] results in decreased expression of CCNDBP1 mRNA (PMID 22206623)
- [1,2-Dimethylhydrazine co-treated with Folic Acid] results in decreased expression of CCNG1 mRNA (PMID 22206623)
- [1,2-Dimethylhydrazine co-treated with Folic Acid] results in decreased expression of CCNG2 mRNA (PMID 22206623)
- [Methionine deficiency co-treated with Choline deficiency co-treated with Folic Acid deficiency] results in increased expression of CCNJL mRNA (PMID 20938992)
- Folic Acid inhibits the reaction [1,2-Dimethylhydrazine results in increased expression of CCNL2 mRNA] (PMID 22206623)
- [Methionine deficiency co-treated with Choline deficiency co-treated with Folic Acid deficiency] results in increased methylation of CCNL2 gene (PMID 20938992)
- [1,2-Dimethylhydrazine co-treated with Folic Acid] results in decreased expression of CCNQ mRNA (PMID 22206623)
- [1,2-Dimethylhydrazine co-treated with Folic Acid] results in decreased expression of CCNT1 mRNA (PMID 22206623)
- [Methionine deficiency co-treated with Choline deficiency co-treated with Folic Acid deficiency] results in increased methylation of CCNY gene (PMID 20938992)
- [1,2-Dimethylhydrazine co-treated with Folic Acid] results in increased expression of CCP110 mRNA (PMID 22206623)
- [Choline deficiency co-treated with Folic Acid deficiency] results in increased expression of CCR1 mRNA (PMID 23439872)
- [Methionine deficiency co-treated with Choline deficiency co-treated with Folic Acid deficiency] results in increased expression of CCR2 mRNA (PMID 20938992)
- [1,2-Dimethylhydrazine co-treated with Folic Acid] results in increased expression of CCR6 mRNA (PMID 22206623)
- [Methionine deficiency co-treated with Choline deficiency co-treated with Folic Acid deficiency] results in increased expression of CCR7 mRNA (PMID 20938992)
- Folic Acid inhibits the reaction [1,2-Dimethylhydrazine results in decreased expression of CCR9 mRNA] (PMID 22206623)
- [Methionine deficiency co-treated with Choline deficiency co-treated with Folic Acid deficiency] results in increased expression of CCR9 mRNA (PMID 20938992)
- [Methionine deficiency co-treated with Choline deficiency co-treated with Folic Acid deficiency] results in increased expression of CCRL2 mRNA (PMID 20938992)
- [1,2-Dimethylhydrazine co-treated with Folic Acid] results in increased expression of CCSER2 mRNA (PMID 22206623)
- Folic Acid inhibits the reaction [1,2-Dimethylhydrazine results in increased expression of CCT3 mRNA] (PMID 22206623)
- [1,2-Dimethylhydrazine co-treated with Folic Acid] results in decreased expression of CCT4 mRNA (PMID 22206623)
- [1,2-Dimethylhydrazine co-treated with Folic Acid] results in decreased expression of CCT5 mRNA (PMID 22206623)
- Folic Acid inhibits the reaction [1,2-Dimethylhydrazine results in increased expression of CCT6A mRNA] (PMID 22206623)
- [1,2-Dimethylhydrazine co-treated with Folic Acid] results in decreased expression of CCT7 mRNA (PMID 22206623)
- [Methionine deficiency co-treated with Choline deficiency co-treated with Folic Acid deficiency] results in decreased methylation of CCT7 gene (PMID 20938992)
- [1,2-Dimethylhydrazine co-treated with Folic Acid] results in decreased expression of CCT8 mRNA (PMID 22206623)
- [1,2-Dimethylhydrazine co-treated with Folic Acid] results in decreased expression of CCZ1 mRNA (PMID 22206623)
- [Methionine deficiency co-treated with Choline deficiency co-treated with Folic Acid deficiency] results in decreased methylation of CD109 gene (PMID 20938992)
- [1,2-Dimethylhydrazine co-treated with Folic Acid] results in decreased expression of CD14 mRNA (PMID 22206623)
- [Choline deficiency co-treated with Folic Acid deficiency co-treated with Methionine deficiency] results in increased expression of CD14 mRNA (PMID 29127188)
- [Methionine deficiency co-treated with Choline deficiency co-treated with Folic Acid deficiency] results in increased expression of CD14 mRNA (PMID 20938992)
- [1,2-Dimethylhydrazine co-treated with Folic Acid] results in decreased expression of CD151 mRNA (PMID 22206623)
- [Methionine deficiency co-treated with Choline deficiency co-treated with Folic Acid deficiency] results in increased methylation of CD164 gene (PMID 20938992)
- [Methionine deficiency co-treated with Choline deficiency co-treated with Folic Acid deficiency] results in increased expression of CD180 mRNA (PMID 20938992)
- [1,2-Dimethylhydrazine co-treated with Folic Acid] results in increased expression of CD200 mRNA (PMID 22206623)
- [Methionine deficiency co-treated with Choline deficiency co-treated with Folic Acid deficiency] results in increased expression of CD200R1 mRNA (PMID 20938992)
- [Methionine deficiency co-treated with Choline deficiency co-treated with Folic Acid deficiency] results in increased expression of CD207 mRNA (PMID 20938992)
- [Methionine deficiency co-treated with Choline deficiency co-treated with Folic Acid deficiency] results in increased expression of CD244 mRNA (PMID 20938992)
- [1,2-Dimethylhydrazine co-treated with Folic Acid] results in decreased expression of CD24A mRNA (PMID 22206623)
- [Choline deficiency co-treated with Folic Acid deficiency co-treated with Methionine deficiency] results in increased expression of CD24A mRNA (PMID 29127188)
- [Methionine deficiency co-treated with Choline deficiency co-treated with Folic Acid deficiency] results in increased expression of CD24A mRNA (PMID 20938992)
- [Methionine deficiency co-treated with Choline deficiency co-treated with Folic Acid deficiency] results in increased methylation of CD2BP2 gene (PMID 20938992)
- [Methionine deficiency co-treated with Choline deficiency co-treated with Folic Acid deficiency] results in increased expression of CD300A mRNA (PMID 20938992)
- [Methionine deficiency co-treated with Choline deficiency co-treated with Folic Acid deficiency] results in increased expression of CD300C2 mRNA (PMID 20938992)
- [Methionine deficiency co-treated with Choline deficiency co-treated with Folic Acid deficiency] results in increased expression of CD300LF mRNA (PMID 20938992)
- [1,2-Dimethylhydrazine co-treated with Folic Acid] results in decreased expression of CD302 mRNA (PMID 22206623)
- [1,2-Dimethylhydrazine co-treated with Folic Acid] results in decreased expression of CD320 mRNA (PMID 22206623)
- [1,2-Dimethylhydrazine co-treated with Folic Acid] results in decreased expression of CD34 mRNA (PMID 22206623)
- [Methionine deficiency co-treated with Choline deficiency co-treated with Folic Acid deficiency] results in increased expression of CD34 mRNA (PMID 20938992)
- [1,2-Dimethylhydrazine co-treated with Folic Acid] results in decreased expression of CD36 mRNA (PMID 22206623)
- [Choline deficiency co-treated with Folic Acid deficiency co-treated with Methionine deficiency] results in increased expression of CD36 mRNA (PMID 29127188)
- [Methionine deficiency co-treated with Choline deficiency co-treated with Folic Acid deficiency] results in increased expression of CD36 mRNA (PMID 20938992, 22872676)
- [1,2-Dimethylhydrazine co-treated with Folic Acid] results in increased expression of CD37 mRNA (PMID 22206623)
- [Methionine deficiency co-treated with Choline deficiency co-treated with Folic Acid deficiency] results in increased expression of CD37 mRNA (PMID 20938992)
- [Methionine deficiency co-treated with Choline deficiency co-treated with Folic Acid deficiency] results in increased methylation of CD37 gene (PMID 20938992)
- Folic Acid inhibits the reaction [1,2-Dimethylhydrazine results in decreased expression of CD3E mRNA] (PMID 22206623)
- [Methionine deficiency co-treated with Choline deficiency co-treated with Folic Acid deficiency] results in increased expression of CD40 mRNA (PMID 20938992)
- [Methionine deficiency co-treated with Choline deficiency co-treated with Folic Acid deficiency] results in increased expression of CD44 mRNA (PMID 20938992)
- [1,2-Dimethylhydrazine co-treated with Folic Acid] results in decreased expression of CD47 mRNA (PMID 22206623)
- [1,2-Dimethylhydrazine co-treated with Folic Acid] results in increased expression of CD48 mRNA (PMID 22206623)
- [Methionine deficiency co-treated with Choline deficiency co-treated with Folic Acid deficiency] results in increased expression of CD48 mRNA (PMID 20938992)
- [Methionine deficiency co-treated with Choline deficiency co-treated with Folic Acid deficiency] results in increased expression of CD52 mRNA (PMID 20938992)
- [Methionine deficiency co-treated with Choline deficiency co-treated with Folic Acid deficiency] results in increased expression of CD53 mRNA (PMID 20938992)
- Folic Acid inhibits the reaction [1,2-Dimethylhydrazine results in increased expression of CD55 mRNA] (PMID 22206623)
- [Methionine deficiency co-treated with Choline deficiency co-treated with Folic Acid deficiency] results in decreased expression of CD59B mRNA (PMID 20938992)
- [Methionine deficiency co-treated with Choline deficiency co-treated with Folic Acid deficiency] results in increased expression of CD63 mRNA (PMID 20938992)
- [Methionine deficiency co-treated with Choline deficiency co-treated with Folic Acid deficiency] results in increased expression of CD68 mRNA (PMID 20938992)
- [1,2-Dimethylhydrazine co-treated with Folic Acid] results in decreased expression of CD81 mRNA (PMID 22206623)
- [Methionine deficiency co-treated with Choline deficiency co-treated with Folic Acid deficiency] results in increased expression of CD83 mRNA (PMID 20938992)
- [Methionine deficiency co-treated with Choline deficiency co-treated with Folic Acid deficiency] results in increased expression of CD84 mRNA (PMID 20938992)
- [1,2-Dimethylhydrazine co-treated with Folic Acid] results in decreased expression of CD9 mRNA (PMID 22206623)
- [Methionine deficiency co-treated with Choline deficiency co-treated with Folic Acid deficiency] results in increased expression of CD9 mRNA (PMID 20938992)
- [1,2-Dimethylhydrazine co-treated with Folic Acid] results in increased expression of CD93 mRNA (PMID 22206623)
- [1,2-Dimethylhydrazine co-treated with Folic Acid] results in increased expression of CD99 mRNA (PMID 22206623)
- [Methionine deficiency co-treated with Choline deficiency co-treated with Folic Acid deficiency] results in increased expression of CDA mRNA (PMID 20938992)
- [Methionine deficiency co-treated with Choline deficiency co-treated with Folic Acid deficiency] results in decreased expression of CDADC1 mRNA (PMID 20938992)
- Folic Acid inhibits the reaction [1,2-Dimethylhydrazine results in increased expression of CDC123 mRNA] (PMID 22206623)
- Folic Acid inhibits the reaction [1,2-Dimethylhydrazine results in decreased expression of CDC14B mRNA] (PMID 22206623)
- [1,2-Dimethylhydrazine co-treated with Folic Acid] results in decreased expression of CDC20 mRNA (PMID 22206623)
- [Methionine deficiency co-treated with Choline deficiency co-treated with Folic Acid deficiency] results in increased methylation of CDC20 gene (PMID 20938992)
- [Methionine deficiency co-treated with Choline deficiency co-treated with Folic Acid deficiency] results in increased expression of CDC25B mRNA (PMID 20938992)
- [Methionine deficiency co-treated with Choline deficiency co-treated with Folic Acid deficiency] results in increased expression of CDC25C mRNA (PMID 20938992)
- [1,2-Dimethylhydrazine co-treated with Folic Acid] results in decreased expression of CDC26 mRNA (PMID 22206623)
- [1,2-Dimethylhydrazine co-treated with Folic Acid] results in decreased expression of CDC27 mRNA (PMID 22206623)
- [1,2-Dimethylhydrazine co-treated with Folic Acid] results in increased expression of CDC34 mRNA (PMID 22206623)
- [Methionine deficiency co-treated with Choline deficiency co-treated with Folic Acid deficiency] results in decreased methylation of CDC34 gene (PMID 20938992)
- [1,2-Dimethylhydrazine co-treated with Folic Acid] results in decreased expression of CDC42 mRNA (PMID 22206623)
- [1,2-Dimethylhydrazine co-treated with Folic Acid] results in decreased expression of CDC42EP2 mRNA (PMID 22206623)
- [1,2-Dimethylhydrazine co-treated with Folic Acid] results in increased expression of CDC42EP4 mRNA (PMID 22206623)
- Folic Acid inhibits the reaction [1,2-Dimethylhydrazine results in increased expression of CDC42SE1 mRNA] (PMID 22206623)
- [Methionine deficiency co-treated with Choline deficiency co-treated with Folic Acid deficiency] results in increased expression of CDC42SE1 mRNA (PMID 20938992)
- [1,2-Dimethylhydrazine co-treated with Folic Acid] results in increased expression of CDC42SE2 mRNA (PMID 22206623)
- [Doxorubicin co-treated with Folic Acid] results in increased expression of CDC5L mRNA (PMID 28608983)
- [Methionine deficiency co-treated with Choline deficiency co-treated with Folic Acid deficiency] results in decreased methylation of CDC6 gene (PMID 20938992)
- [Methionine deficiency co-treated with Choline deficiency co-treated with Folic Acid deficiency] results in increased expression of CDCA2 mRNA (PMID 20938992)
- [Methionine deficiency co-treated with Choline deficiency co-treated with Folic Acid deficiency] results in increased expression of CDCA5 mRNA (PMID 20938992)
- [1,2-Dimethylhydrazine co-treated with Folic Acid] results in decreased expression of CDCA7 mRNA (PMID 22206623)
- [1,2-Dimethylhydrazine co-treated with Folic Acid] results in decreased expression of CDCA8 mRNA (PMID 22206623)
- [Methionine deficiency co-treated with Choline deficiency co-treated with Folic Acid deficiency] results in increased expression of CDCA8 mRNA (PMID 20938992)
- [1,2-Dimethylhydrazine co-treated with Folic Acid] results in decreased expression of CDH1 mRNA (PMID 22206623)
- 6,7-dimethyl-2-(2E)-3-(1-methyl-2-phenyl-1H-pyrrolo(2,3-b)pyridin-3-yl-prop-2-enoyl)-1,2,3,4-tetrahydroisoquinoline hydrochloride inhibits the reaction [Folic Acid results in decreased expression of CDH1 protein] (PMID 31447676)
- 6,7-dimethyl-2-(2E)-3-(1-methyl-2-phenyl-1H-pyrrolo(2,3-b)pyridin-3-yl-prop-2-enoyl)-1,2,3,4-tetrahydroisoquinoline hydrochloride promotes the reaction [pyrazolanthrone inhibits the reaction [Folic Acid results in decreased expression of CDH1 protein]] (PMID 31447676)
- Decitabine inhibits the reaction [Folic Acid results in decreased expression of CDH1 protein] (PMID 39617304)
- Decitabine promotes the reaction [Folic Acid results in decreased expression of CDH1 mRNA] (PMID 39617304)
- [Methionine deficiency co-treated with Choline deficiency co-treated with Folic Acid deficiency] results in increased expression of CDH1 protein (PMID 20548288)
- [[Methionine deficiency co-treated with Choline deficiency co-treated with Folic Acid deficiency] results in increased expression of MIR155 mRNA] which results in increased expression of CDH1 protein (PMID 20548288)
- pyrazolanthrone inhibits the reaction [Folic Acid results in decreased expression of CDH1 protein] (PMID 31447676)
